iZ_1308: Glycerophospholipid Metabolism (part 2 of 2)
Organism: Escherichia coli O157:H7 str. EDL933
246 reactions and 24 genes.

reaction | equation | compartment | EC | gene rule | PMID
ALR4x: Aldose reductase (acetol) | Acetol cytosol + H+ + Nicotinamide adenine dinucleotide - reduced -> (R)-Propane-1,2-diol + Nicotinamide adenine dinucleotide | cytosol | - | gldA | -
GPDDA1: Glycerophosphodiester phosphodiesterase (Glycerophosphocholine) | Sn-Glycero-3-phosphocholine + H2O -> Choline + Glycerol 3-phosphate + H+ | cytosol | 3.1.4.46, 3.1.4.2 | ugpQ | -
GPDDA1pp: Glycerophosphodiester phosphodiesterase (Glycerophosphocholine) | Sn-Glycero-3-phosphocholine + H2O -> Choline + Glycerol 3-phosphate + H+ | periplasm | 3.1.4.46, 3.1.4.2 | glpQ | -
GPDDA3: Glycerophosphodiester phosphodiesterase (Glycerophosphoserine) | Glycerophosphoserine + H2O -> Glycerol 3-phosphate + H+ + L-Serine | cytosol | 3.1.4.46 | ugpQ | -
GPDDA3pp: Glycerophosphodiester phosphodiesterase (Glycerophosphoserine) | Glycerophosphoserine + H2O -> Glycerol 3-phosphate + H+ + L-Serine | periplasm | 3.1.4.46 | glpQ | -
GPDDA5: Glycerophosphodiester phosphodiesterase (Glycerophosphoinositol) | Sn-Glycero-3-phospho-1-inositol + H2O -> Glycerol 3-phosphate + H+ + Myo-Inositol | cytosol | 3.1.4.44 | ugpQ | -
GPDDA5pp: Glycerophosphodiester phosphodiesterase (Glycerophosphoinositol) | Sn-Glycero-3-phospho-1-inositol + H2O -> Glycerol 3-phosphate + H+ + Myo-Inositol | periplasm | 3.1.4.44 | glpQ | -
LPLIPAL2A120: Lysophospholipase L2 (2-acylglycerophosphotidate, n-C12:0) | 2-dodecanoyl-sn-glycerol 3-phosphate + H2O -> Dodecanoate (n-C12:0) + Glycerol 3-phosphate + 2 H+ | cytosol | 3.1.1.5 | pldB | -
LPLIPAL2A140: Lysophospholipase L2 (2-acylglycerophosphotidate, n-C14:0) | 2-tetradecanoyl-sn-glycerol 3-phosphate + H2O -> Glycerol 3-phosphate + 2 H+ + Tetradecanoate (n-C14:0) | cytosol | 3.1.1.5 | pldB | -
LPLIPAL2A141: Lysophospholipase L2 (2-acylglycerophosphotidate, n-C14:1) | 2-tetradec-7-enoyl-sn-glycerol 3-phosphate + H2O -> Glycerol 3-phosphate + 2 H+ + Tetradecenoate (n-C14:1) | cytosol | 3.1.1.5 | pldB | -
LPLIPAL2A160: Lysophospholipase L2 (2-acylglycerophosphotidate, n-C16:0) | 2-hexadecanoyl-sn-glycerol 3-phosphate + H2O -> Glycerol 3-phosphate + 2 H+ + Hexadecanoate (n-C16:0) | cytosol | 3.1.1.5 | pldB | -
LPLIPAL2A161: Lysophospholipase L2 (2-acylglycerophosphotidate, n-C16:1) | 2-hexadec-9-enoyl-sn-glycerol 3-phosphate + H2O -> Glycerol 3-phosphate + 2 H+ + Hexadecenoate (n-C16:1) | cytosol | - | pldB | -
LPLIPAL2A180: Lysophospholipase L2 (2-acylglycerophosphotidate, n-C18:0) | 2-octadecanoyl-sn-glycerol 3-phosphate + H2O -> Glycerol 3-phosphate + 2 H+ + Octadecanoate (n-C18:0) | cytosol | 3.1.1.5 | pldB | -
LPLIPAL2A181: Lysophospholipase L2 (2-acylglycerophosphotidate, n-C18:1) | 2-octadec-11-enoyl-sn-glycerol 3-phosphate + H2O -> Glycerol 3-phosphate + 2 H+ + Octadecenoate (n-C18:1) | cytosol | - | pldB | -
LPLIPAL2E120: Lysophospholipase L2 (2-acylglycerophosphoethanolamine, n-C12:0) | 2-Acyl-sn-glycero-3-phosphoethanolamine (n-C12:0) + H2O -> Dodecanoate (n-C12:0) + Sn-Glycero-3-phosphoethanolamine + H+ | cytosol | - | pldB | -
LPLIPAL2E140: Lysophospholipase L2 (2-acylglycerophosphoethanolamine, n-C14:0) | 2-Acyl-sn-glycero-3-phosphoethanolamine (n-C14:0) + H2O -> Sn-Glycero-3-phosphoethanolamine + H+ + Tetradecanoate (n-C14:0) | cytosol | - | pldB | -
LPLIPAL2E141: Lysophospholipase L2 (2-acylglycerophosphoethanolamine, n-C14:1) | 2-Acyl-sn-glycero-3-phosphoethanolamine (n-C14:1) + H2O -> Sn-Glycero-3-phosphoethanolamine + H+ + Tetradecenoate (n-C14:1) | cytosol | - | pldB | -
LPLIPAL2E160: Lysophospholipase L2 (2-acylglycerophosphoethanolamine, n-C16:0) | 2-Acyl-sn-glycero-3-phosphoethanolamine (n-C16:0) + H2O -> Sn-Glycero-3-phosphoethanolamine + H+ + Hexadecanoate (n-C16:0) | cytosol | 3.1.1.5 | pldB | -
LPLIPAL2E161: Lysophospholipase L2 (2-acylglycerophosphoethanolamine, n-C16:1) | 2-Acyl-sn-glycero-3-phosphoethanolamine (n-C16:1) + H2O -> Sn-Glycero-3-phosphoethanolamine + H+ + Hexadecenoate (n-C16:1) | cytosol | - | pldB | -
LPLIPAL2E180: Lysophospholipase L2 (2-acylglycerophosphoethanolamine, n-C18:0) | 2-Acyl-sn-glycero-3-phosphoethanolamine (n-C18:0) + H2O -> Sn-Glycero-3-phosphoethanolamine + H+ + Octadecanoate (n-C18:0) | cytosol | 3.1.1.5 | pldB | -
LPLIPAL2E181: Lysophospholipase L2 (2-acylglycerophosphoethanolamine, n-C18:1) | 2-Acyl-sn-glycero-3-phosphoethanolamine (n-C18:1) + H2O -> Sn-Glycero-3-phosphoethanolamine + H+ + Octadecenoate (n-C18:1) | cytosol | - | pldB | -
LPLIPAL2G120: Lysophospholipase L2 (2-acylglycerophosphoglycerol, n-C12:0) | 2-Acyl-sn-glycero-3-phosphoglycerol (n-C12:0) + H2O -> Dodecanoate (n-C12:0) + Glycerophosphoglycerol + H+ | cytosol | - | pldB | -
LPLIPAL2G140: Lysophospholipase L2 (2-acylglycerophosphoglycerol, n-C14:0) | 2-Acyl-sn-glycero-3-phosphoglycerol (n-C14:0) + H2O -> Glycerophosphoglycerol + H+ + Tetradecanoate (n-C14:0) | cytosol | - | pldB | -
LPLIPAL2G141: Lysophospholipase L2 (2-acylglycerophosphoglycerol, n-C14:1) | 2-Acyl-sn-glycero-3-phosphoglycerol (n-C14:1) + H2O -> Glycerophosphoglycerol + H+ + Tetradecenoate (n-C14:1) | cytosol | - | pldB | -
LPLIPAL2G160: Lysophospholipase L2 (2-acylglycerophosphoglycerol, n-C16:0) | 2-Acyl-sn-glycero-3-phosphoglycerol (n-C16:0) + H2O -> Glycerophosphoglycerol + H+ + Hexadecanoate (n-C16:0) | cytosol | - | pldB | -
LPLIPAL2G161: Lysophospholipase L2 (2-acylglycerophosphoglycerol, n-C16:1) | 2-Acyl-sn-glycero-3-phosphoglycerol (n-C16:1) + H2O -> Glycerophosphoglycerol + H+ + Hexadecenoate (n-C16:1) | cytosol | - | pldB | -
LPLIPAL2G180: Lysophospholipase L2 (2-acylglycerophosphoglycerol, n-C18:0) | 2-Acyl-sn-glycero-3-phosphoglycerol (n-C18:0) + H2O -> Glycerophosphoglycerol + H+ + Octadecanoate (n-C18:0) | cytosol | - | pldB | -
LPLIPAL2G181: Lysophospholipase L2 (2-acylglycerophosphoglycerol, n-C18:1) | 2-Acyl-sn-glycero-3-phosphoglycerol (n-C18:1) + H2O -> Glycerophosphoglycerol + H+ + Octadecenoate (n-C18:1) | cytosol | - | pldB | -
PGPP120pp: Phosphatidylglycerol phosphate phosphatase (periplasm, n-C14:0) | H2O + Phosphatidylglycerophosphate (didodecanoyl, n-C12:0) -> Phosphatidylglycerol (didodecanoyl, n-C12:0) + Phosphate | periplasm | 3.1.3.27 | pgpA or pgpB | -
CLPNS120pp: Cardiolipin synthase (periplasmic, n-C12:0) | 2 Phosphatidylglycerol (didodecanoyl, n-C12:0) <-> Cardiolipin (tetradodecanoyl, n-C12:0) + Glycerol | periplasm | - | ybhO or cls | -
CLPNH120pp: Cardiolipin hydrolase (periplasm, n-C12:0) | Cardiolipin (tetradodecanoyl, n-C12:0) + H2O -> H+ + 1,2-didodecanoyl-sn-glycerol 3-phosphate + Phosphatidylglycerol (didodecanoyl, n-C12:0) | periplasm | - | - | -
PAPA120pp: Phosphatidate phosphatase (periplasmic, n-C12:0) | H2O + 1,2-didodecanoyl-sn-glycerol 3-phosphate -> 1,2-Diacyl-sn-glycerol (didodecanoyl, n-C12:0) + Phosphate | periplasm | - | pgpB | -
PLIPA1A120pp: Phospholipase A1 (phosphatidate, n-C12:0) (periplasm) | H2O + 1,2-didodecanoyl-sn-glycerol 3-phosphate -> 2-dodecanoyl-sn-glycerol 3-phosphate + Dodecanoate (n-C12:0) | periplasm | 3.1.1.32 | pldA | -
PLIPA2A120pp: Phospholipase A2 (phosphatidate, n-C12:0) (periplasm) | H2O + 1,2-didodecanoyl-sn-glycerol 3-phosphate -> 1-dodecanoyl-sn-glycerol 3-phosphate + Dodecanoate (n-C12:0) + H+ | periplasm | 3.1.1.4 | pldA | -
LPLIPAL1A120pp: Lysophospholipase L1 (2-acylglycerophosphotidate, n-C12:0) (periplasm) | 1-dodecanoyl-sn-glycerol 3-phosphate + H2O -> Dodecanoate (n-C12:0) + Glycerol 3-phosphate + H+ | periplasm | 3.1.1.5 | tesA | -
PLIPA1G120pp: Phospholipase A1 (phosphatidylglycerol, n-C12:0) (periplasm) | H2O + Phosphatidylglycerol (didodecanoyl, n-C12:0) -> 2-Acyl-sn-glycero-3-phosphoglycerol (n-C12:0) + Dodecanoate (n-C12:0) + H+ | periplasm | - | pldA | -
PLIPA2G120pp: Phospholipase A2 (phosphatidylglycerol, n-C12:0) (periplasm) | H2O + Phosphatidylglycerol (didodecanoyl, n-C12:0) -> 1-Acyl-sn-glycero-3-phosphoglycerol (n-C12:0) + Dodecanoate (n-C12:0) + H+ | periplasm | - | pldA | -
LPLIPAL1G120pp: Lysophospholipase L1 (2-acylglycerophosphoglycerol, n-C12:0) (periplasm) | 1-Acyl-sn-glycero-3-phosphoglycerol (n-C12:0) + H2O -> Dodecanoate (n-C12:0) + Glycerophosphoglycerol + H+ | periplasm | - | tesA | -
GPDDA4pp: Glycerophosphodiester phosphodiesterase (Glycerophosphoglycerol) | Glycerophosphoglycerol + H2O -> Glycerol 3-phosphate + Glycerol + H+ | periplasm | 3.1.4.46 | glpQ | -
CLPNS140pp: Cardiolipin synthase (periplasmic, n-C14:0) | 2 Phosphatidylglycerol (ditetradecanoyl, n-C14:0) <-> Cardiolipin (tetratetradecanoyl, n-C14:0) + Glycerol | periplasm | - | cls or ybhO | -
CLPNH140pp: Cardiolipin hydrolase (periplasm, n-C14:0) | Cardiolipin (tetratetradecanoyl, n-C14:0) + H2O -> H+ + 1,2-ditetradecanoyl-sn-glycerol 3-phosphate + Phosphatidylglycerol (ditetradecanoyl, n-C14:0) | periplasm | - | - | -
PAPA140pp: Phosphatidate phosphatase (periplasmic, n-C14:0) | H2O + 1,2-ditetradecanoyl-sn-glycerol 3-phosphate -> 1,2-Diacyl-sn-glycerol (ditetradecanoyl, n-C14:0) + Phosphate | periplasm | - | pgpB | -
PLIPA1A140pp: Phospholipase A1 (phosphatidate, n-C14:0) (periplasm) | H2O + 1,2-ditetradecanoyl-sn-glycerol 3-phosphate -> 2-tetradecanoyl-sn-glycerol 3-phosphate + Tetradecanoate (n-C14:0) | periplasm | 3.1.1.32 | pldA | -
PLIPA2A140pp: Phospholipase A2 (phosphatidate, n-C14:0) (periplasm) | H2O + 1,2-ditetradecanoyl-sn-glycerol 3-phosphate -> 1-tetradecanoyl-sn-glycerol 3-phosphate + H+ + Tetradecanoate (n-C14:0) | periplasm | 3.1.1.4 | pldA | -
LPLIPAL1A140pp: Lysophospholipase L1 (2-acylglycerophosphotidate, n-C14:0) (periplasm) | 1-tetradecanoyl-sn-glycerol 3-phosphate + H2O -> Glycerol 3-phosphate + H+ + Tetradecanoate (n-C14:0) | periplasm | 3.1.1.5 | tesA | -
PLIPA1G140pp: Phospholipase A1 (phosphatidylglycerol, n-C14:0) (periplasm) | H2O + Phosphatidylglycerol (ditetradecanoyl, n-C14:0) -> 2-Acyl-sn-glycero-3-phosphoglycerol (n-C14:0) + H+ + Tetradecanoate (n-C14:0) | periplasm | - | pldA | -
PLIPA2G140pp: Phospholipase A2 (phosphatidylglycerol, n-C14:0) (periplasm) | H2O + Phosphatidylglycerol (ditetradecanoyl, n-C14:0) -> 1-Acyl-sn-glycero-3-phosphoglycerol (n-C14:0) + H+ + Tetradecanoate (n-C14:0) | periplasm | - | pldA | -
LPLIPAL1G140pp: Lysophospholipase L1 (2-acylglycerophosphoglycerol, n-C14:0) (periplasm) | 1-Acyl-sn-glycero-3-phosphoglycerol (n-C14:0) + H2O -> Glycerophosphoglycerol + H+ + Tetradecanoate (n-C14:0) | periplasm | - | tesA | -
CLPNS141pp: Cardiolipin synthase (periplasmic, n-C14:1) | 2 Phosphatidylglycerol (ditetradec-7-enoyl, n-C14:1) <-> Cardiolipin (tetratetradec-7-enoyl, n-C14:1) + Glycerol | periplasm | - | ybhO or cls | -
CLPNH141pp: Cardiolipin hydrolase (periplasm, n-C14:1) | Cardiolipin (tetratetradec-7-enoyl, n-C14:1) + H2O -> H+ + 1,2-ditetradec-7-enoyl-sn-glycerol 3-phosphate + Phosphatidylglycerol (ditetradec-7-enoyl, n-C14:1) | periplasm | - | - | -
PAPA141pp: Phosphatidate phosphatase (periplasmic, n-C14:1) | H2O + 1,2-ditetradec-7-enoyl-sn-glycerol 3-phosphate -> 1,2-Diacyl-sn-glycerol (ditetradec-7-enoyl, n-C14:1) + Phosphate | periplasm | - | pgpB | -
PLIPA1A141pp: Phospholipase A1 (phosphatidate, n-C14:1) (periplasm) | H2O + 1,2-ditetradec-7-enoyl-sn-glycerol 3-phosphate -> 2-tetradec-7-enoyl-sn-glycerol 3-phosphate + Tetradecenoate (n-C14:1) | periplasm | 3.1.1.32 | pldA | -
PLIPA2A141pp: Phospholipase A2 (phosphatidate, n-C14:1) (periplasm) | H2O + 1,2-ditetradec-7-enoyl-sn-glycerol 3-phosphate -> 1-tetradec-7-enoyl-sn-glycerol 3-phosphate + H+ + Tetradecenoate (n-C14:1) | periplasm | 3.1.1.4 | pldA | -
LPLIPAL1A141pp: Lysophospholipase L1 (2-acylglycerophosphotidate, n-C14:1) (periplasm) | 1-tetradec-7-enoyl-sn-glycerol 3-phosphate + H2O -> Glycerol 3-phosphate + H+ + Tetradecenoate (n-C14:1) | periplasm | 3.1.1.5 | tesA | -
PLIPA1G141pp: Phospholipase A1 (phosphatidylglycerol, n-C14:1) (periplasm) | H2O + Phosphatidylglycerol (ditetradec-7-enoyl, n-C14:1) -> 2-Acyl-sn-glycero-3-phosphoglycerol (n-C14:1) + H+ + Tetradecenoate (n-C14:1) | periplasm | - | pldA | -
PLIPA2G141pp: Phospholipase A2 (phosphatidylglycerol, n-C14:1) (periplasm) | H2O + Phosphatidylglycerol (ditetradec-7-enoyl, n-C14:1) -> 1-Acyl-sn-glycero-3-phosphoglycerol (n-C14:1) + H+ + Tetradecenoate (n-C14:1) | periplasm | - | pldA | -
LPLIPAL1G141pp: Lysophospholipase L1 (2-acylglycerophosphoglycerol, n-C14:1) (periplasm) | 1-Acyl-sn-glycero-3-phosphoglycerol (n-C14:1) + H2O -> Glycerophosphoglycerol + H+ + Tetradecenoate (n-C14:1) | periplasm | - | tesA | -
CLPNS160pp: Cardiolipin synthase (periplasmic, n-C16:0) | 2 Phosphatidylglycerol (dihexadecanoyl, n-C16:0) <-> Cardiolipin (tetrahexadecanoyl, n-C16:0) + Glycerol | periplasm | - | ybhO or cls | -
CLPNH160pp: Cardiolipin hydrolase (periplasm, n-C16:0) | Cardiolipin (tetrahexadecanoyl, n-C16:0) + H2O -> H+ + 1,2-dihexadecanoyl-sn-glycerol 3-phosphate + Phosphatidylglycerol (dihexadecanoyl, n-C16:0) | periplasm | - | - | -
PAPA160pp: Phosphatidate phosphatase (periplasmic, n-C16:0) | H2O + 1,2-dihexadecanoyl-sn-glycerol 3-phosphate -> 1,2-Diacyl-sn-glycerol (dihexadecanoyl, n-C16:0) + Phosphate | periplasm | 3.1.3.4 | pgpB | -
PLIPA1A160pp: Phospholipase A1 (phosphatidate, n-C16:0) (periplasm) | H2O + 1,2-dihexadecanoyl-sn-glycerol 3-phosphate -> 2-hexadecanoyl-sn-glycerol 3-phosphate + Hexadecanoate (n-C16:0) | periplasm | 3.1.1.32 | pldA | -
PLIPA2A160pp: Phospholipase A2 (phosphatidate, n-C16:0) (periplasm) | H2O + 1,2-dihexadecanoyl-sn-glycerol 3-phosphate -> 1-hexadecanoyl-sn-glycerol 3-phosphate + H+ + Hexadecanoate (n-C16:0) | periplasm | 3.1.1.4 | pldA | -
LPLIPAL1A160pp: Lysophospholipase L1 (2-acylglycerophosphotidate, n-C16:0) (periplasm) | 1-hexadecanoyl-sn-glycerol 3-phosphate + H2O -> Glycerol 3-phosphate + H+ + Hexadecanoate (n-C16:0) | periplasm | 3.1.1.5 | tesA | -
PLIPA1G160pp: Phospholipase A1 (phosphatidylglycerol, n-C16:0) (periplasm) | H2O + Phosphatidylglycerol (dihexadecanoyl, n-C16:0) -> 2-Acyl-sn-glycero-3-phosphoglycerol (n-C16:0) + H+ + Hexadecanoate (n-C16:0) | periplasm | - | pldA | -
PLIPA2G160pp: Phospholipase A2 (phosphatidylglycerol, n-C16:0) (periplasm) | H2O + Phosphatidylglycerol (dihexadecanoyl, n-C16:0) -> 1-Acyl-sn-glycero-3-phosphoglycerol (n-C16:0) + H+ + Hexadecanoate (n-C16:0) | periplasm | - | pldA | -
LPLIPAL1G160pp: Lysophospholipase L1 (2-acylglycerophosphoglycerol, n-C16:0) (periplasm) | 1-Acyl-sn-glycero-3-phosphoglycerol (n-C16:0) + H2O -> Glycerophosphoglycerol + H+ + Hexadecanoate (n-C16:0) | periplasm | - | tesA | -
CLPNS161pp: Cardiolipin synthase (periplasmic, n-C16:1) | 2 Phosphatidylglycerol (dihexadec-9-enoyl, n-C16:1) <-> Cardiolipin (tetrahexadec-9-enoyl, n-C16:1) + Glycerol | periplasm | - | cls or ybhO | -
CLPNH161pp: Cardiolipin hydrolase (periplasm, n-C16:1) | Cardiolipin (tetrahexadec-9-enoyl, n-C16:1) + H2O -> H+ + 1,2-dihexadec-9-enoyl-sn-glycerol 3-phosphate + Phosphatidylglycerol (dihexadec-9-enoyl, n-C16:1) | periplasm | - | - | -
PAPA161pp: Phosphatidate phosphatase (periplasmic, n-C16:1) | H2O + 1,2-dihexadec-9-enoyl-sn-glycerol 3-phosphate -> 1,2-Diacyl-sn-glycerol (dihexadec-9-enoyl, n-C16:1) + Phosphate | periplasm | - | pgpB | -
PLIPA1A161pp: Phospholipase A1 (phosphatidate, n-C16:1) (periplasm) | H2O + 1,2-dihexadec-9-enoyl-sn-glycerol 3-phosphate -> 2-hexadec-9-enoyl-sn-glycerol 3-phosphate + Hexadecenoate (n-C16:1) | periplasm | - | pldA | -
PLIPA2A161pp: Phospholipase A2 (phosphatidate, n-C16:1) (periplasm) | H2O + 1,2-dihexadec-9-enoyl-sn-glycerol 3-phosphate -> 1-hexadec-9-enoyl-sn-glycerol 3-phosphate + H+ + Hexadecenoate (n-C16:1) | periplasm | - | pldA | -
LPLIPAL1A161pp: Lysophospholipase L1 (2-acylglycerophosphotidate, n-C16:1) (periplasm) | 1-hexadec-9-enoyl-sn-glycerol 3-phosphate + H2O -> Glycerol 3-phosphate + H+ + Hexadecenoate (n-C16:1) | periplasm | - | tesA | -
PLIPA1G161pp: Phospholipase A1 (phosphatidylglycerol, n-C16:1) (periplasm) | H2O + Phosphatidylglycerol (dihexadec-9-enoyl, n-C16:1) -> 2-Acyl-sn-glycero-3-phosphoglycerol (n-C16:1) + H+ + Hexadecenoate (n-C16:1) | periplasm | - | pldA | -
PLIPA2G161pp: Phospholipase A2 (phosphatidylglycerol, n-C16:1) (periplasm) | H2O + Phosphatidylglycerol (dihexadec-9-enoyl, n-C16:1) -> 1-Acyl-sn-glycero-3-phosphoglycerol (n-C16:1) + H+ + Hexadecenoate (n-C16:1) | periplasm | - | pldA | -
LPLIPAL1G161pp: Lysophospholipase L1 (2-acylglycerophosphoglycerol, n-C16:1) (periplasm) | 1-Acyl-sn-glycero-3-phosphoglycerol (n-C16:1) + H2O -> Glycerophosphoglycerol + H+ + Hexadecenoate (n-C16:1) | periplasm | - | tesA | -
CLPNS180pp: Cardiolipin synthase (periplasmic, n-C18:0) | 2 Phosphatidylglycerol (dioctadecanoyl, n-C18:0) <-> Cardiolipin (tetraoctadecanoyl, n-C18:0) + Glycerol | periplasm | - | ybhO or cls | -
CLPNH180pp: Cardiolipin hydrolase (periplasm, n-C18:0) | Cardiolipin (tetraoctadecanoyl, n-C18:0) + H2O -> H+ + 1,2-dioctadecanoyl-sn-glycerol 3-phosphate + Phosphatidylglycerol (dioctadecanoyl, n-C18:0) | periplasm | - | - | -
PAPA180pp: Phosphatidate phosphatase (periplasmic, n-C18:0) | H2O + 1,2-dioctadecanoyl-sn-glycerol 3-phosphate -> 1,2-Diacyl-sn-glycerol (dioctadecanoyl, n-C18:0) + Phosphate | periplasm | - | pgpB | -
PLIPA1A180pp: Phospholipase A1 (phosphatidate, n-C18:0) (periplasm) | H2O + 1,2-dioctadecanoyl-sn-glycerol 3-phosphate -> 2-octadecanoyl-sn-glycerol 3-phosphate + Octadecanoate (n-C18:0) | periplasm | 3.1.1.32 | pldA | -
PLIPA2A180pp: Phospholipase A2 (phosphatidate, n-C18:0) (periplasm) | H2O + 1,2-dioctadecanoyl-sn-glycerol 3-phosphate -> 1-octadecanoyl-sn-glycerol 3-phosphate + H+ + Octadecanoate (n-C18:0) | periplasm | 3.1.1.4 | pldA | -
LPLIPAL1A180pp: Lysophospholipase L1 (2-acylglycerophosphotidate, n-C18:0) (periplasm) | 1-octadecanoyl-sn-glycerol 3-phosphate + H2O -> Glycerol 3-phosphate + H+ + Octadecanoate (n-C18:0) | periplasm | 3.1.1.5 | tesA | -
PLIPA1G180pp: Phospholipase A1 (phosphatidylglycerol, n-C18:0) (periplasm) | H2O + Phosphatidylglycerol (dioctadecanoyl, n-C18:0) -> 2-Acyl-sn-glycero-3-phosphoglycerol (n-C18:0) + H+ + Octadecanoate (n-C18:0) | periplasm | - | pldA | -
PLIPA2G180pp: Phospholipase A2 (phosphatidylglycerol, n-C18:0) (periplasm) | H2O + Phosphatidylglycerol (dioctadecanoyl, n-C18:0) -> 1-Acyl-sn-glycero-3-phosphoglycerol (n-C18:0) + H+ + Octadecanoate (n-C18:0) | periplasm | - | pldA | -
LPLIPAL1G180pp: Lysophospholipase L1 (2-acylglycerophosphoglycerol, n-C18:0) (periplasm) | 1-Acyl-sn-glycero-3-phosphoglycerol (n-C18:0) + H2O -> Glycerophosphoglycerol + H+ + Octadecanoate (n-C18:0) | periplasm | - | tesA | -
CLPNS181pp: Cardiolipin synthase (periplasmic, n-C18:1) | 2 Phosphatidylglycerol (dioctadec-11-enoyl, n-C18:1) <-> Cardiolipin (tetraoctadec-11-enoyl, n-C18:1) + Glycerol | periplasm | - | ybhO or cls | -
CLPNH181pp: Cardiolipin hydrolase (periplasm, n-C18:1) | Cardiolipin (tetraoctadec-11-enoyl, n-C18:1) + H2O -> H+ + 1,2-dioctadec-11-enoyl-sn-glycerol 3-phosphate + Phosphatidylglycerol (dioctadec-11-enoyl, n-C18:1) | periplasm | - | - | -
PAPA181pp: Phosphatidate phosphatase (periplasmic, n-C18:1) | H2O + 1,2-dioctadec-11-enoyl-sn-glycerol 3-phosphate -> 1,2-Diacyl-sn-glycerol (dioctadec-11-enoyl, n-C18:1) + Phosphate | periplasm | - | pgpB | -
PLIPA1A181pp: Phospholipase A1 (phosphatidate, n-C18:1) (periplasm) | H2O + 1,2-dioctadec-11-enoyl-sn-glycerol 3-phosphate -> 2-octadec-11-enoyl-sn-glycerol 3-phosphate + Octadecenoate (n-C18:1) | periplasm | - | pldA | -
PLIPA2A181pp: Phospholipase A2 (phosphatidate, n-C18:1) (periplasm) | H2O + 1,2-dioctadec-11-enoyl-sn-glycerol 3-phosphate -> 1-octadec-11-enoyl-sn-glycerol 3-phosphate + H+ + Octadecenoate (n-C18:1) | periplasm | - | pldA | -
LPLIPAL1A181pp: Lysophospholipase L1 (2-acylglycerophosphotidate, n-C18:1) (periplasm) | 1-octadec-11-enoyl-sn-glycerol 3-phosphate + H2O -> Glycerol 3-phosphate + H+ + Octadecenoate (n-C18:1) | periplasm | - | tesA | -
PLIPA1G181pp: Phospholipase A1 (phosphatidylglycerol, n-C18:1) (periplasm) | H2O + Phosphatidylglycerol (dioctadec-11-enoyl, n-C18:1) -> 2-Acyl-sn-glycero-3-phosphoglycerol (n-C18:1) + H+ + Octadecenoate (n-C18:1) | periplasm | - | pldA | -
PLIPA2G181pp: Phospholipase A2 (phosphatidylglycerol, n-C18:1) (periplasm) | H2O + Phosphatidylglycerol (dioctadec-11-enoyl, n-C18:1) -> 1-Acyl-sn-glycero-3-phosphoglycerol (n-C18:1) + H+ + Octadecenoate (n-C18:1) | periplasm | - | pldA | -
LPLIPAL1G181pp: Lysophospholipase L1 (2-acylglycerophosphoglycerol, n-C18:1) (periplasm) | 1-Acyl-sn-glycero-3-phosphoglycerol (n-C18:1) + H2O -> Glycerophosphoglycerol + H+ + Octadecenoate (n-C18:1) | periplasm | - | tesA | -
PGPP140pp: Phosphatidylglycerol phosphate phosphatase (periplasm, n-C14:0) | H2O + Phosphatidylglycerophosphate (ditetradecanoyl, n-C14:0) -> Phosphatidylglycerol (ditetradecanoyl, n-C14:0) + Phosphate | periplasm | - | pgpA or pgpB | -
PGPP141pp: Phosphatidylglycerol phosphate phosphatase (periplasm, n-C14:1) | H2O + Phosphatidylglycerophosphate (ditetradec-7-enoyl, n-C14:1) -> Phosphatidylglycerol (ditetradec-7-enoyl, n-C14:1) + Phosphate | periplasm | - | pgpA or pgpB | -
PGPP160pp: Phosphatidylglycerol phosphate phosphatase (periplasm, n-C16:0) | H2O + Phosphatidylglycerophosphate (dihexadecanoyl, n-C16:0) -> Phosphatidylglycerol (dihexadecanoyl, n-C16:0) + Phosphate | periplasm | 3.1.3.27 | pgpA or pgpB | -
PLIPA1E120pp: Phospholipase A1 (phosphatidylethanolamine, n-C12:0) (periplasm) | H2O + Phosphatidylethanolamine (didodecanoyl, n-C12:0) -> 2-Acyl-sn-glycero-3-phosphoethanolamine (n-C12:0) + Dodecanoate (n-C12:0) + H+ | periplasm | - | pldA | -
PLIPA1E140pp: Phospholipase A1 (phosphatidylethanolamine, n-C14:0) (periplasm) | H2O + Phosphatidylethanolamine (ditetradecanoyl, n-C14:0) -> 2-Acyl-sn-glycero-3-phosphoethanolamine (n-C14:0) + H+ + Tetradecanoate (n-C14:0) | periplasm | - | pldA | -
PLIPA1E141pp: Phospholipase A1 (phosphatidylethanolamine, n-C14:1) (periplasm) | H2O + Phosphatidylethanolamine (ditetradec-7-enoyl, n-C14:1) -> 2-Acyl-sn-glycero-3-phosphoethanolamine (n-C14:1) + H+ + Tetradecenoate (n-C14:1) | periplasm | - | pldA | -
PLIPA1E160pp: Phospholipase A1 (phosphatidylethanolamine, n-C16:0) (periplasm) | H2O + Phosphatidylethanolamine (dihexadecanoyl, n-C16:0) -> 2-Acyl-sn-glycero-3-phosphoethanolamine (n-C16:0) + H+ + Hexadecanoate (n-C16:0) | periplasm | 3.1.1.32 | pldA | -
PLIPA1E161pp: Phospholipase A1 (phosphatidylethanolamine, n-C16:1) (periplasm) | H2O + Phosphatidylethanolamine (dihexadec-9enoyl, n-C16:1) -> 2-Acyl-sn-glycero-3-phosphoethanolamine (n-C16:1) + H+ + Hexadecenoate (n-C16:1) | periplasm | - | pldA | -
PGPP161pp: Phosphatidylglycerol phosphate phosphatase (periplasm, n-C16:1) | H2O + Phosphatidylglycerophosphate (dihexadec-9-enoyl, n-C16:1) -> Phosphatidylglycerol (dihexadec-9-enoyl, n-C16:1) + Phosphate | periplasm | 3.1.3.27 | pgpA or pgpB | -
PGPP180pp: Phosphatidylglycerol phosphate phosphatase (periplasm, n-C18:0) | H2O + Phosphatidylglycerophosphate (dioctadecanoyl, n-C18:0) -> Phosphatidylglycerol (dioctadecanoyl, n-C18:0) + Phosphate | periplasm | 3.1.3.27 | pgpA or pgpB | -
PLIPA1E180pp: Phospholipase A1 (phosphatidylethanolamine, n-C18:0) (periplasm) | H2O + Phosphatidylethanolamine (dioctadecanoyl, n-C18:0) -> 2-Acyl-sn-glycero-3-phosphoethanolamine (n-C18:0) + H+ + Octadecanoate (n-C18:0) | periplasm | 3.1.1.32 | pldA | -
PLIPA1E181pp: Phospholipase A1 (phosphatidylethanolamine, n-C18:1) (periplasm) | H2O + Phosphatidylethanolamine (dioctadec-11-enoyl, n-C18:1) -> 2-Acyl-sn-glycero-3-phosphoethanolamine (n-C18:1) + H+ + Octadecenoate (n-C18:1) | periplasm | - | pldA | -
PGPP181pp: Phosphatidylglycerol phosphate phosphatase (periplasm, n-C18:1) | H2O + Phosphatidylglycerophosphate (dioctadec-11-enoyl, n-C18:1) -> Phosphatidylglycerol (dioctadec-11-enoyl, n-C18:1) + Phosphate | periplasm | 3.1.3.27 | pgpA or pgpB | -
PLIPA2E120pp: Phospholipase A2 (phosphatidylethanolamine, n-C12:0) (periplasm) | H2O + Phosphatidylethanolamine (didodecanoyl, n-C12:0) -> 1-Acyl-sn-glycero-3-phosphoethanolamine (n-C12:0) + Dodecanoate (n-C12:0) + H+ | periplasm | - | pldA | -
LPLIPAL1E120pp: Lysophospholipase L1 (2-acylglycerophosphoethanolamine, n-C12:0) (periplasm) | 1-Acyl-sn-glycero-3-phosphoethanolamine (n-C12:0) + H2O -> Dodecanoate (n-C12:0) + Sn-Glycero-3-phosphoethanolamine + H+ | periplasm | - | tesA | -
GPDDA2pp: Glycerophosphodiester phosphodiesterase (Glycerophosphoethanolamine) | Sn-Glycero-3-phosphoethanolamine + H2O -> Ethanolamine + Glycerol 3-phosphate + H+ | periplasm | 3.1.4.46, 3.1.4.2 | glpQ | -
PLIPA2E140pp: Phospholipase A2 (phosphatidylethanolamine, n-C14:0) (periplasm) | H2O + Phosphatidylethanolamine (ditetradecanoyl, n-C14:0) -> 1-Acyl-sn-glycero-3-phosphoethanolamine (n-C14:0) + H+ + Tetradecanoate (n-C14:0) | periplasm | - | pldA | -
LPLIPAL1E140pp: Lysophospholipase L1 (2-acylglycerophosphoethanolamine, n-C14:0) (periplasm) | 1-Acyl-sn-glycero-3-phosphoethanolamine (n-C14:0) + H2O -> Sn-Glycero-3-phosphoethanolamine + H+ + Tetradecanoate (n-C14:0) | periplasm | - | tesA | -
PLIPA2E141pp: Phospholipase A2 (phosphatidylethanolamine, n-C14:1) (periplasm) | H2O + Phosphatidylethanolamine (ditetradec-7-enoyl, n-C14:1) -> 1-Acyl-sn-glycero-3-phosphoethanolamine (n-C14:1) + H+ + Tetradecenoate (n-C14:1) | periplasm | - | pldA | -
LPLIPAL1E141pp: Lysophospholipase L1 (2-acylglycerophosphoethanolamine, n-C14:1) (periplasm) | 1-Acyl-sn-glycero-3-phosphoethanolamine (n-C14:1) + H2O -> Sn-Glycero-3-phosphoethanolamine + H+ + Tetradecenoate (n-C14:1) | periplasm | - | tesA | -
PLIPA2E160pp: Phospholipase A2 (phosphatidylethanolamine, n-C16:0) (periplasm) | H2O + Phosphatidylethanolamine (dihexadecanoyl, n-C16:0) -> 1-Acyl-sn-glycero-3-phosphoethanolamine (n-C16:0) + H+ + Hexadecanoate (n-C16:0) | periplasm | - | pldA | -
LPLIPAL1E160pp: Lysophospholipase L1 (2-acylglycerophosphoethanolamine, n-C16:0) (periplasm) | 1-Acyl-sn-glycero-3-phosphoethanolamine (n-C16:0) + H2O -> Sn-Glycero-3-phosphoethanolamine + H+ + Hexadecanoate (n-C16:0) | periplasm | - | tesA | -
PLIPA2E161pp: Phospholipase A2 (phosphatidylethanolamine, n-C16:1) (periplasm) | H2O + Phosphatidylethanolamine (dihexadec-9enoyl, n-C16:1) -> 1-Acyl-sn-glycero-3-phosphoethanolamine (n-C16:1) + H+ + Hexadecenoate (n-C16:1) | periplasm | - | pldA | -
LPLIPAL1E161pp: Lysophospholipase L1 (2-acylglycerophosphoethanolamine, n-C16:1) (periplasm) | 1-Acyl-sn-glycero-3-phosphoethanolamine (n-C16:1) + H2O -> Sn-Glycero-3-phosphoethanolamine + H+ + Hexadecenoate (n-C16:1) | periplasm | - | tesA | -
PLIPA2E180pp: Phospholipase A2 (phosphatidylethanolamine, n-C18:0) (periplasm) | H2O + Phosphatidylethanolamine (dioctadecanoyl, n-C18:0) -> 1-Acyl-sn-glycero-3-phosphoethanolamine (n-C18:0) + H+ + Octadecanoate (n-C18:0) | periplasm | - | pldA | -
LPLIPAL1E180pp: Lysophospholipase L1 (2-acylglycerophosphoethanolamine, n-C18:0) (periplasm) | 1-Acyl-sn-glycero-3-phosphoethanolamine (n-C18:0) + H2O -> Sn-Glycero-3-phosphoethanolamine + H+ + Octadecanoate (n-C18:0) | periplasm | - | tesA | -
PLIPA2E181pp: Phospholipase A2 (phosphatidylethanolamine, n-C18:1) (periplasm) | H2O + Phosphatidylethanolamine (dioctadec-11-enoyl, n-C18:1) -> 1-Acyl-sn-glycero-3-phosphoethanolamine (n-C18:1) + H+ + Octadecenoate (n-C18:1) | periplasm | - | pldA | -
LPLIPAL1E181pp: Lysophospholipase L1 (2-acylglycerophosphoethanolamine, n-C18:1) (periplasm) | 1-Acyl-sn-glycero-3-phosphoethanolamine (n-C18:1) + H2O -> Sn-Glycero-3-phosphoethanolamine + H+ + Octadecenoate (n-C18:1) | periplasm | - | tesA | -